Pathway figure: Generation and metabolism of H2S
Paper: Cysteine-Mediated Redox Signaling: Chemistry, Biology, and Tools for Discovery. Candice E. Paulsen, et al. Chem Rev. 2013 Jul 10;113(7):4633-4679. PMC4303468, F18
Candidate Homo sapiens genes, from OCR of the figure and alias matching: CBS, CAT, MPST

Caption: Generation and metabolism of H2S. (a) Pyridoxal 5′-phosphate (PLP)-dependent enzymes of the transsulfuration pathway, cystathionine β-synthase (CBS) and cystathionine γ-lyase (CSE) catalyze H2S production from homocysteine, cystathionine, and cysteine. Additionally, the combined activity of cysteine aminotransferase (CAT) and 3-mercaptopyruvate sulfurtransferase (3MST) in the cytoplasm and mitochondria can generate H2S. (b) Oxidative metabolism of H2S in the mitochondrial matrix is catalyzed by a series of enzymes to generate persulfide, sulfite (SO3–), thiosulfate (S2O32—), and sulfate (SO42—). The first step is catalyzed by SQR, which forms a protein-bound persulfide intermediate and funnels electrons from H2S oxidation directly into the ETC. The subsequent action of sulfur dioxygenase, sulfite oxidase and sulfur transferase are proposed to convert SQR persulfide into SO3–, SO42–, and S2O32–, respectively.
